SNHG11 (Homo sapiens): relations recorded in Comparative Toxicogenomics Database

SNHG11 is affected by DDT [PMID 25014179]; aristolochic acid A [PMID 33212167]; atrazine [PMID 22378314]; benzo[a]pyrene [PMID 27901495]; copper(II) sulfate [PMID 19549813]; methyl methanesulfonate [PMID 23649840]; quercetin [PMID 21632981]; temozolomide [PMID 31758290]; tunicamycin [PMID 29453283]; valproic acid [PMID 19101580].